A biochemical reaction

Equation
Choline <=> Trimethylamine + Acetaldehyde + H+

Compounds
* H+ (C00080, H)
* Acetaldehyde (C00084, C2H4O)
* Choline (C00114, C5H14NO)
* Trimethylamine (C00565, C3H9N)

Substrate-product pairs
* Choline / Trimethylamine (RC01842)
* Acetaldehyde / Choline (RC03107)

Name of this reaction: choline trimethylamine-lyase (acetaldehyde-forming)
KEGG reaction R10285

Enzymes
* choline trimethylamine-lyase (EC 4.3.99.4)

Cross-references
* RHEA: 35098
